A drug

Properties
* Formula: C128H216N44O38(R1)(R2)
* Type: Peptide
* Sequence: His Ser Asp Gly Thr Phe Thr Ser Glu Leu Ser Arg Leu Arg Glu Gly Ala Arg Leu Gln Arg Leu Leu Gln Gly Leu Val-NH2

Efficacy
* Diagnostic, Stimulant (pancreatic, gastric secretion), Secretin receptor agonist

Targets
* SCTR

Pathways of the targets
* Neuroactive ligand-receptor interaction (hsa04080)
* Pancreatic secretion (hsa04972)
* Bile secretion (hsa04976)

This drug is Secretin (JAN/USAN/INN).
KEGG drug D02021
Also called: Chirhostim (TN); Secrepan (TN)

Classification
* Anatomical Therapeutic Chemical (ATC) classification > V VARIOUS > V04 DIAGNOSTIC AGENTS > V04C OTHER DIAGNOSTIC AGENTS > V04CK Tests for pancreatic function > V04CK01 Secretin
* Target-based classification of drugs > G Protein-coupled receptors > Secretin receptor family > Secretin > SCTR
* New drug approvals in the USA [br08319.html] > New molecular entities and new therapeutic biological products
* New drug approvals in the USA, Europe and Japan [br08328.html] > Approval dates by FDA, EMA and PMDA

Comment
* Secretin (human) (CAS: 108153-74-8) (R1 = -H, R2 = -CH2COOH)
* Secretin (porcine) (CAS: 17034-35-4) (R1 = -CH2OH, R2 = -COOH)
* Stimulated pancreatic and gastric secretions to aid in the diagnosis pancreatic exocrine dysfunction and the diagnosis of gastrinoma
* Same as: C13523
* ATC code: V04CK01
* Product: D02021<US>

Cross-references
* CAS: 1393-25-5
* PubChem: 7849083
* ChEBI: 34972
* J-GLOBAL: J871K
